norcraugsodine (cpd33539) in ModelSEED biochemistry

formula C15H15NO3, charge 0, mass 257.288; SMILES Oc1ccc(CC/N=C/c2ccc(O)c(O)c2)cc1; InChIKey ATVBRGIKCZGPSC-MHWRWJLKSA-N

MetaCyc CPD-19419

Formed in:
- NADP + Norbelladine <=> NADPH + 2 H+ + norcraugsodine (rxn41130, EC 1.4.1.-)
- Tyramine + Protocatechualdehyde => H2O + H+ + norcraugsodine (rxn41580, EC 4.3.3.-)